Caption: Anti-inflammatory effects of resveratrol (RSV) as a consequence of its influence on the metabolism of arachidonic acid (AA). The cleavage of cell membrane phospholipid by calcium-dependent cytosolic phospholipase A2 (cPLA2) AA is released, which is an essential fatty acid and a precursor of eicosanoids: prostaglandins (PGs), thromboxanes (TX), leukotrienes (LTs), and lipoxins (LXs). Of the three main metabolic pathways of AA, involving lipoxygenase (LOX), cytochrome P450 (CYP), and cyclooxygenases (COX), the latter has been sufficiently studied in relation to the anti-inflammatory effects of resveratrol (marked in red with a crossed X symbolizing COX inhibition). Unlike COX, the ability of resveratrol to directly inhibit LOX and CYP has not been clearly confirmed (marked with a question mark in the figure). Resveratrol is an inhibitor of both COX-1 and COX-2 but has a stronger inhibitory effect on COX-2, because the antioxidative properties of resveratrol additionally and selectively cause COX-2 to silence the transcription of the COX-2-encoding gene. Ultimately, the inhibition of COX activity by resveratrol leads to a reduction in the concentrations of pro-inflammatory mediators, mainly PGs and TX. This final anti-inflammatory effect is marked symbolically with a green crossed X as extinguishing the flame. Other abbreviations: AP-1—activator-protein-1; c-Jun—a component of the transcription factor AP-1; ERK1—extracellular signal-regulated kinase 1; NF-κB—nuclear factor kappa-light-chain-enhancer of activated B cells; PKC—protein kinase C; ROS—reactive oxygen species. Down arrows are typical indications of decrease, double down arrow indicates a stronger decrease
Paper: Anti-Inflammatory Properties of Resveratrol. Mateusz Wątroba, et al. Int J Mol Sci. 2025 Dec;26(23). PMC12692037, F3
Pathway figure: Anti-inflammatory effects of resveratrol (RSV) as a consequence of its influence on the metabolism of arachidonic acid (AA)
